Pathway: L-arginine degradation via ADI pathway
Organism: Staphylococcus epidermidis (strain ATCC 12228 / FDA PCI 1200)

Class: Amino-acid degradation

Sub-pathway: carbamoyl phosphate from L-arginine
Step 1 of 2: Arginine deiminase 1, gene arcA1 (SE_0106), UniProt Q8CQG5, EC 3.5.3.6
  L-arginine + H2O = L-citrulline + NH4(+) [RHEA:19597]
  Location: Cytoplasm
Step 1 of 2: Arginine deiminase 2, gene arcA2 (SE_2217), UniProt Q8CMW1, EC 3.5.3.6
  L-arginine + H2O = L-citrulline + NH4(+) [RHEA:19597]
  Location: Cytoplasm
Step 2 of 2: Ornithine carbamoyltransferase 1, catabolic, gene arcB1 (SE_0103), UniProt Q8CU41, EC 2.1.3.3
  carbamoyl phosphate + L-ornithine = L-citrulline + phosphate + H(+) [RHEA:19513]
  Location: Cytoplasm
  Function: Reversibly catalyzes the transfer of the carbamoyl group from carbamoyl phosphate (CP) to the N(epsilon) atom of ornithine (ORN) to produce L-citrulline.
Step 2 of 2: Ornithine carbamoyltransferase 2, catabolic, gene arcB2 (SE_2216), UniProt Q8CMW2, EC 2.1.3.3
  carbamoyl phosphate + L-ornithine = L-citrulline + phosphate + H(+) [RHEA:19513]
  Location: Cytoplasm
  Function: Reversibly catalyzes the transfer of the carbamoyl group from carbamoyl phosphate (CP) to the N(epsilon) atom of ornithine (ORN) to produce L-citrulline.
